Curated chemical-gene interactions, Comparative Toxicogenomics Database
Organism: Electrophorus electricus

The compound results in decreased activity of protein:
- ACHE (PMID 31194956)

Compound: poncirin (MeSH C119641)
